Relations of Homo sapiens LINC03033 in Comparative Toxicogenomics Database, through Pathway Commons

LINC03033 is affected by BKM120 [PMID 36139627]; sotorasib [PMID 36139627]; trametinib [PMID 36139627].